A lipid-related gene of Mus musculus (LIPID MAPS Proteome Database).

EC Number: 3.1.3.-
Domains: Phosphatidic acid phosphatase type 2/haloperoxidase

Together, these records describe Ppapdc2, phosphatidic acid phosphatase type 2 domain containing 2 (Mus musculus).